Reaction: (S)-malate (MNXM1107192) + Nicotinamide hypoxanthine dinucleotide (MNXM588097) = 3 H(+) (MNXM1) + oxaloacetate (MNXM46) + nicotinamide hypoxanthine dinucleotide (MNXM507495)
Mass and charge balanced.
Compounds:
- (S)-malate (MNXM1107192; chebi:15589), C4H4O5, charge -2, SMILES O=C([O-])C[C@H](O)C(=O)[O-]
- Nicotinamide hypoxanthine dinucleotide (MNXM588097; keggC:C04423), C21H27N6O15P2, charge 1, SMILES NC(=O)C1=CC=C[N+]([C@@H]2O[C@H](COP(=O)(O)OP(=O)(O)OC[C@H]3O[C@@H](N4C=NC5=C4N=CNC5=O)[C@H](O)[C@@H]3O)[C@@H](O)[C@H]2O)=C1
- H(+) (MNXM1; mnx:PROTON), H, charge 1, SMILES [H+]
- oxaloacetate (MNXM46; chebi:16452), C4H2O5, charge -2, SMILES O=C([O-])CC(=O)C(=O)[O-]
- nicotinamide hypoxanthine dinucleotide (MNXM507495; metacycM:CPD0-1117), C21H26N6O15P2, charge -2, SMILES NC(=O)C1=CN([C@@H]2O[C@H](COP(=O)([O-])OP(=O)([O-])OC[C@H]3O[C@@H](N4C=NC5=C4N=CNC5=O)[C@H](O)[C@@H]3O)[C@@H](O)[C@H]2O)C=CC1

The same reaction in each source database:
- SABIO-RK: H+ + Oxaloacetate + Deamino-NADH = L-Malate + Nicotinamide hypoxanthine dinucleotide

Names: (S)-malate dehydrogenase (NAD(+), oxaloacetate-forming)
EC numbers: 1.1.1.37 ((S)-malate dehydrogenase (NAD(+), oxaloacetate-forming))
Source identifiers: SABIO-RK 10308
MetaNetX MNXR144304
